Type: protein
Organism: Homo sapiens

Targets:
[this protein] is a component of SAGA complex (complex). PMID 34811519
[this protein] is a component of TFIID (complex). PMID 27096372

Regulator: TAF9
Identifier: Q16594
Protein name: Transcription initiation factor TFIID subunit 9